Curated chemical-gene interactions, Comparative Toxicogenomics Database
Organism: Salmo salar

Effects on cell and tissue processes:
- [Dichlorodiphenyl Dichloroethylene affects xenobiotic metabolic process] which results in increased abundance of the compound, in Hepatocytes, Cells, Cultured (PMID 29148584)

Compound: Penicillin G (MeSH D010400)
